resolvin D2
Rattus norvegicus, Comparative Toxicogenomics Database, MeSH C545423

Effects on cell and tissue processes:
- [Tetrachlorodibenzodioxin results in increased unsaturated fatty acid metabolic process] which results in increased abundance of resolvin D2, in Liver (PMID 32387183)
